Pentazocine
organism not stated, Comparative Toxicogenomics Database, MeSH D010423

Pentazocine binds to protein:
- SIGMAR1 (PMID 15046867)

Interactions in context:
- Pentazocine binds to and results in increased activity of OPRK1 protein (PMID 3744788)
- Pentazocine binds to and results in decreased activity of OPRM1 protein (PMID 3744788)
- Pentazocine binds to and results in increased activity of SIGMAR1 protein (PMID 3744788)

Effects on cell and tissue processes:
- Pentazocine results in decreased regulation of blood pressure, in Cardiovascular System (PMID 6123475)
